Coenzyme A biosynthesis in Thermotoga petrophila (strain ATCC BAA-488 / DSM 13995 / JCM 10881 / RKU-1)

Class: Cofactor biosynthesis

Sub-pathway: CoA from (R)-pantothenate
Step 4 of 5: Phosphopantetheine adenylyltransferase, gene coaD (Tpet_0188), UniProt A5IJ44, EC 2.7.7.3
  (R)-4'-phosphopantetheine + ATP + H(+) = 3'-dephospho-CoA + diphosphate [RHEA:19801]
  Cofactors: Mg(2+)
  Location: Cytoplasm
  Function: Reversibly transfers an adenylyl group from ATP to 4'-phosphopantetheine, yielding dephospho-CoA (dPCoA) and pyrophosphate.
  Evidence for the pathway: by sequence model
